Curated chemical-gene interactions, Comparative Toxicogenomics Database (part 26 of 27)
Organism: Mus musculus

- [the compound deficiency co-treated with Choline deficiency co-treated with Folic Acid deficiency] results in increased expression of WNT4 mRNA (PMID 20938992)
- [the compound deficiency co-treated with Choline deficiency co-treated with Folic Acid deficiency] results in increased methylation of WNT7B gene (PMID 20938992)
- [the compound deficiency co-treated with Choline deficiency co-treated with Folic Acid deficiency] results in decreased methylation of WSB1 gene (PMID 20938992)
- [the compound deficiency co-treated with Choline deficiency co-treated with Folic Acid deficiency] results in decreased methylation of WSB2 gene (PMID 20938992)
- [the compound deficiency co-treated with Choline deficiency co-treated with Folic Acid deficiency] results in decreased expression of WWOX mRNA (PMID 20938992)
- [the compound deficiency co-treated with Choline deficiency co-treated with Folic Acid deficiency] results in decreased methylation of WWTR1 gene (PMID 20938992)
- [the compound deficiency co-treated with Choline deficiency co-treated with Folic Acid deficiency] results in increased methylation of XBP1 gene (PMID 20938992)
- [the compound deficiency co-treated with Choline deficiency co-treated with Folic Acid deficiency] results in increased methylation of XK gene (PMID 20938992)
- [the compound deficiency co-treated with Choline deficiency co-treated with Folic Acid deficiency] results in increased methylation of XKR5 gene (PMID 20938992)
- [the compound deficiency co-treated with Choline deficiency co-treated with Folic Acid deficiency] results in increased expression of XLKD1 mRNA (PMID 20938992)
- [the compound deficiency co-treated with Choline deficiency co-treated with Folic Acid deficiency] results in decreased methylation of XPO7 gene (PMID 20938992)
- [the compound deficiency co-treated with Choline deficiency co-treated with Folic Acid deficiency] results in decreased methylation of XRN1 gene (PMID 20938992)
- [the compound deficiency co-treated with Choline deficiency co-treated with Folic Acid deficiency] results in decreased methylation of XRN2 gene (PMID 20938992)
- [the compound deficiency co-treated with Choline deficiency co-treated with Folic Acid deficiency] results in increased methylation of YAP1 gene (PMID 20938992)
- [the compound deficiency co-treated with Choline deficiency co-treated with Folic Acid deficiency] results in decreased methylation of YBX2 gene (PMID 20938992)
- [the compound deficiency co-treated with Choline deficiency co-treated with Folic Acid deficiency] results in increased expression of YIF1A mRNA (PMID 20938992)
- [the compound deficiency co-treated with Choline deficiency co-treated with Folic Acid deficiency] results in decreased methylation of YIPF5 gene (PMID 20938992)
- [the compound deficiency co-treated with Choline deficiency co-treated with Folic Acid deficiency] results in increased methylation of YLPM1 gene (PMID 20938992)
- [the compound deficiency co-treated with Choline deficiency co-treated with Folic Acid deficiency] results in increased expression of YPEL1 mRNA (PMID 20938992)
- [the compound deficiency co-treated with Choline deficiency co-treated with Folic Acid deficiency] results in increased expression of YPEL4 mRNA (PMID 20938992)
- [the compound deficiency co-treated with Choline deficiency co-treated with Folic Acid deficiency] results in decreased methylation of YY1 gene (PMID 20938992)
- [the compound deficiency co-treated with Choline deficiency co-treated with Folic Acid deficiency] results in decreased methylation of ZBTB14 gene (PMID 20938992)
- [the compound deficiency co-treated with Choline deficiency co-treated with Folic Acid deficiency] results in increased methylation of ZBTB16 gene (PMID 20938992)
- [the compound deficiency co-treated with Choline deficiency co-treated with Folic Acid deficiency] results in decreased expression of ZBTB20 mRNA (PMID 20938992)
- [the compound deficiency co-treated with Choline deficiency co-treated with Folic Acid deficiency] results in decreased methylation of ZBTB26 gene (PMID 20938992)
- [the compound deficiency co-treated with Choline deficiency co-treated with Folic Acid deficiency] results in decreased methylation of ZBTB34 gene (PMID 20938992)
- [the compound deficiency co-treated with Choline deficiency co-treated with Folic Acid deficiency] results in decreased expression of ZBTB40 mRNA (PMID 20938992)
- [the compound deficiency co-treated with Choline deficiency co-treated with Folic Acid deficiency] results in increased expression of ZBTB45 mRNA (PMID 20938992)
- [the compound deficiency co-treated with Choline deficiency co-treated with Folic Acid deficiency] results in increased expression of ZBTB8B mRNA (PMID 20938992)
- [the compound deficiency co-treated with Choline deficiency co-treated with Folic Acid deficiency] results in increased expression of ZC3H12A mRNA (PMID 20938992)
- [the compound deficiency co-treated with Choline deficiency co-treated with Folic Acid deficiency] results in increased methylation of ZC3H12B gene (PMID 20938992)
- [the compound deficiency co-treated with Choline deficiency co-treated with Folic Acid deficiency] results in increased methylation of ZC3H8 gene (PMID 20938992)
- [the compound deficiency co-treated with Choline deficiency co-treated with Folic Acid deficiency] results in decreased methylation of ZCCHC13 gene (PMID 20938992)
- [the compound deficiency co-treated with Choline deficiency co-treated with Folic Acid deficiency] results in decreased expression of ZCCHC14 mRNA (PMID 20938992)
- [the compound deficiency co-treated with Choline deficiency co-treated with Folic Acid deficiency] results in increased methylation of ZCCHC3 gene (PMID 20938992)
- [the compound deficiency co-treated with Choline deficiency co-treated with Folic Acid deficiency] results in decreased methylation of ZDHHC21 gene (PMID 20938992)
- [the compound deficiency co-treated with Choline deficiency co-treated with Folic Acid deficiency] results in decreased methylation of ZDHHC5 gene (PMID 20938992)
- [the compound deficiency co-treated with Choline deficiency co-treated with Folic Acid deficiency] results in decreased expression of ZEB1 protein (PMID 20548288)
- [the compound deficiency co-treated with Choline deficiency co-treated with Folic Acid deficiency] results in decreased methylation of ZEB1 gene (PMID 20938992)
- [the compound deficiency co-treated with Choline deficiency co-treated with Folic Acid deficiency] results in increased expression of ZEB2 mRNA (PMID 20938992)
- [the compound deficiency co-treated with Choline deficiency co-treated with Folic Acid deficiency] results in decreased methylation of and results in increased expression of ZFAND2A (PMID 20938992)
- [the compound deficiency co-treated with Choline deficiency co-treated with Folic Acid deficiency] results in decreased methylation of ZFAND2A gene (PMID 20938992)
- [the compound deficiency co-treated with Choline deficiency co-treated with Folic Acid deficiency] results in increased expression of ZFAND2A mRNA (PMID 20938992)
- [the compound deficiency co-treated with Choline deficiency co-treated with Folic Acid deficiency] results in increased methylation of ZFP1 gene (PMID 20938992)
- [the compound deficiency co-treated with Choline deficiency co-treated with Folic Acid deficiency] results in decreased methylation of ZFP11 gene (PMID 20938992)
- [the compound deficiency co-treated with Choline deficiency co-treated with Folic Acid deficiency] results in decreased expression of ZFP125 mRNA (PMID 20938992)
- [the compound deficiency co-treated with Choline deficiency co-treated with Folic Acid deficiency] results in increased expression of ZFP13 mRNA (PMID 20938992)
- [the compound deficiency co-treated with Choline deficiency co-treated with Folic Acid deficiency] results in increased methylation of ZFP14 gene (PMID 20938992)
- [the compound deficiency co-treated with Choline deficiency co-treated with Folic Acid deficiency] results in decreased methylation of ZFP213 gene (PMID 20938992)
- [the compound deficiency co-treated with Choline deficiency co-treated with Folic Acid deficiency] results in decreased methylation of ZFP248 gene (PMID 20938992)
- [the compound deficiency co-treated with Choline deficiency co-treated with Folic Acid deficiency] results in decreased expression of ZFP280B mRNA (PMID 20938992)
- [the compound deficiency co-treated with Choline deficiency co-treated with Folic Acid deficiency] results in increased expression of ZFP286 mRNA (PMID 20938992)
- [the compound deficiency co-treated with Choline deficiency co-treated with Folic Acid deficiency] results in decreased expression of ZFP30 mRNA (PMID 20938992)
- [the compound deficiency co-treated with Choline deficiency co-treated with Folic Acid deficiency] results in decreased methylation of ZFP316 gene (PMID 20938992)
- [the compound deficiency co-treated with Choline deficiency co-treated with Folic Acid deficiency] results in increased expression of ZFP324 mRNA (PMID 20938992)
- [the compound deficiency co-treated with Choline deficiency co-treated with Folic Acid deficiency] results in decreased methylation of ZFP329 gene (PMID 20938992)
- [the compound deficiency co-treated with Choline deficiency co-treated with Folic Acid deficiency] results in decreased methylation of ZFP335 gene (PMID 20938992)
- [the compound deficiency co-treated with Choline deficiency co-treated with Folic Acid deficiency] results in decreased methylation of ZFP346 gene (PMID 20938992)
- [the compound deficiency co-treated with Choline deficiency co-treated with Folic Acid deficiency] results in decreased methylation of ZFP354C gene (PMID 20938992)
- [the compound deficiency co-treated with Choline deficiency co-treated with Folic Acid deficiency] results in decreased methylation of ZFP367 gene (PMID 20938992)
- [the compound deficiency co-treated with Choline deficiency co-treated with Folic Acid deficiency] results in increased methylation of and results in decreased expression of ZFP367 (PMID 20938992)
- [the compound deficiency co-treated with Choline deficiency co-treated with Folic Acid deficiency] results in increased methylation of ZFP36L1 gene (PMID 20938992)
- [the compound deficiency co-treated with Choline deficiency co-treated with Folic Acid deficiency] results in decreased methylation of ZFP36L2 gene (PMID 20938992)
- [the compound deficiency co-treated with Choline deficiency co-treated with Folic Acid deficiency] results in decreased expression of ZFP385B mRNA (PMID 20938992)
- [the compound deficiency co-treated with Choline deficiency co-treated with Folic Acid deficiency] results in increased expression of ZFP40 mRNA (PMID 20938992)
- [the compound deficiency co-treated with Choline deficiency co-treated with Folic Acid deficiency] results in increased methylation of ZFP423 gene (PMID 20938992)
- [the compound deficiency co-treated with Choline deficiency co-treated with Folic Acid deficiency] results in increased methylation of ZFP438 gene (PMID 20938992)
- [the compound deficiency co-treated with Choline deficiency co-treated with Folic Acid deficiency] results in decreased methylation of ZFP444 gene (PMID 20938992)
- [the compound deficiency co-treated with Choline deficiency co-treated with Folic Acid deficiency] results in increased expression of ZFP449 mRNA (PMID 20938992)
- [the compound deficiency co-treated with Choline deficiency co-treated with Folic Acid deficiency] results in increased expression of ZFP462 mRNA (PMID 20938992)
- [the compound deficiency co-treated with Choline deficiency co-treated with Folic Acid deficiency] results in decreased methylation of ZFP503 gene (PMID 20938992)
- [the compound deficiency co-treated with Choline deficiency co-treated with Folic Acid deficiency] results in increased expression of ZFP52 mRNA (PMID 20938992)
- [the compound deficiency co-treated with Choline deficiency co-treated with Folic Acid deficiency] results in increased methylation of ZFP524 gene (PMID 20938992)
- [the compound deficiency co-treated with Choline deficiency co-treated with Folic Acid deficiency] results in increased methylation of ZFP553 gene (PMID 20938992)
- [the compound deficiency co-treated with Choline deficiency co-treated with Folic Acid deficiency] results in increased methylation of ZFP574 gene (PMID 20938992)
- [the compound deficiency co-treated with Choline deficiency co-treated with Folic Acid deficiency] results in increased expression of ZFP608 mRNA (PMID 20938992)
- [the compound deficiency co-treated with Choline deficiency co-treated with Folic Acid deficiency] results in increased expression of ZFP61 mRNA (PMID 20938992)
- [the compound deficiency co-treated with Choline deficiency co-treated with Folic Acid deficiency] results in decreased expression of ZFP617 mRNA (PMID 20938992)
- [the compound deficiency co-treated with Choline deficiency co-treated with Folic Acid deficiency] results in decreased methylation of ZFP62 gene (PMID 20938992)
- [the compound deficiency co-treated with Choline deficiency co-treated with Folic Acid deficiency] results in increased methylation of ZFP622 gene (PMID 20938992)
- [the compound deficiency co-treated with Choline deficiency co-treated with Folic Acid deficiency] results in increased expression of ZFP641 mRNA (PMID 20938992)
- [the compound deficiency co-treated with Choline deficiency co-treated with Folic Acid deficiency] results in increased methylation of ZFP644 gene (PMID 20938992)
- [the compound deficiency co-treated with Choline deficiency co-treated with Folic Acid deficiency] results in increased methylation of ZFP664 gene (PMID 20938992)
- [the compound deficiency co-treated with Choline deficiency co-treated with Folic Acid deficiency] results in decreased methylation of ZFP668 gene (PMID 20938992)
- [the compound deficiency co-treated with Choline deficiency co-treated with Folic Acid deficiency] results in increased methylation of ZFP68 gene (PMID 20938992)
- [the compound deficiency co-treated with Choline deficiency co-treated with Folic Acid deficiency] results in decreased methylation of ZFP687 gene (PMID 20938992)
- [the compound deficiency co-treated with Choline deficiency co-treated with Folic Acid deficiency] results in decreased expression of ZFP689 mRNA (PMID 20938992)
- [the compound deficiency co-treated with Choline deficiency co-treated with Folic Acid deficiency] results in decreased methylation of ZFP691 gene (PMID 20938992)
- [the compound deficiency co-treated with Choline deficiency co-treated with Folic Acid deficiency] results in increased methylation of ZFP707 gene (PMID 20938992)
- [the compound deficiency co-treated with Choline deficiency co-treated with Folic Acid deficiency] results in decreased methylation of ZFP715 gene (PMID 20938992)
- [the compound deficiency co-treated with Choline deficiency co-treated with Folic Acid deficiency] results in decreased expression of ZFP74 mRNA (PMID 20938992)
- [the compound deficiency co-treated with Choline deficiency co-treated with Folic Acid deficiency] results in increased methylation of ZFP768 gene (PMID 20938992)
- [the compound deficiency co-treated with Choline deficiency co-treated with Folic Acid deficiency] results in increased expression of ZFP82 mRNA (PMID 20938992)
- [the compound deficiency co-treated with Choline deficiency co-treated with Folic Acid deficiency] results in increased methylation of ZFP827 gene (PMID 20938992)
- [the compound deficiency co-treated with Choline deficiency co-treated with Folic Acid deficiency] results in decreased expression of ZFP84 mRNA (PMID 20938992)
- [the compound deficiency co-treated with Choline deficiency co-treated with Folic Acid deficiency] results in increased expression of ZFP9 mRNA (PMID 20938992)
- [the compound deficiency co-treated with Choline deficiency co-treated with Folic Acid deficiency] results in decreased methylation of and results in increased expression of ZFP90 (PMID 20938992)
- [the compound deficiency co-treated with Choline deficiency co-treated with Folic Acid deficiency] results in decreased methylation of ZFP90 gene (PMID 20938992)
- [the compound deficiency co-treated with Choline deficiency co-treated with Folic Acid deficiency] results in increased expression of ZFP90 mRNA (PMID 20938992)
- [the compound deficiency co-treated with Choline deficiency co-treated with Folic Acid deficiency] results in increased methylation of ZFP91 gene (PMID 20938992)
- [the compound deficiency co-treated with Choline deficiency co-treated with Folic Acid deficiency] results in decreased methylation of ZFYVE16 gene (PMID 20938992)
- [the compound deficiency co-treated with Choline deficiency co-treated with Folic Acid deficiency] results in increased methylation of ZHX2 gene (PMID 20938992)
- [the compound deficiency co-treated with Choline deficiency co-treated with Folic Acid deficiency] results in increased methylation of ZIC1 gene (PMID 20938992)
- [the compound deficiency co-treated with Choline deficiency co-treated with Folic Acid deficiency] results in increased methylation of ZIC3 gene (PMID 20938992)
- [the compound deficiency co-treated with Choline deficiency co-treated with Folic Acid deficiency] results in increased expression of ZIK1 mRNA (PMID 20938992)
- [the compound deficiency co-treated with Choline deficiency co-treated with Folic Acid deficiency] results in decreased methylation of ZMIZ1 gene (PMID 20938992)
- [the compound deficiency co-treated with Choline deficiency co-treated with Folic Acid deficiency] results in decreased methylation of ZMYM6 gene (PMID 20938992)
- [the compound deficiency co-treated with Choline deficiency co-treated with Folic Acid deficiency] results in decreased expression of ZNRF1 mRNA (PMID 20938992)
- [the compound deficiency co-treated with Choline deficiency co-treated with Folic Acid deficiency] results in decreased methylation of ZPBP gene (PMID 20938992)
- [the compound deficiency co-treated with Choline deficiency co-treated with Folic Acid deficiency] results in decreased methylation of ZSCAN12 gene (PMID 20938992)
- [the compound deficiency co-treated with Choline deficiency co-treated with Folic Acid deficiency] results in decreased methylation of ZSWIM4 gene (PMID 20938992)
- [the compound deficiency co-treated with Choline deficiency co-treated with Folic Acid deficiency] results in decreased expression of ZSWIM5 mRNA (PMID 20938992)

Effects on cell and tissue processes:
- [the compound deficiency co-treated with Choline deficiency] results in increased activation of protein kinase B activity, in Liver (PMID 25712622)
- Quercetin inhibits the reaction [[the compound deficiency co-treated with Choline deficiency] results in increased activation of protein kinase B activity], in Liver (PMID 25712622)
- [bisphenol F affects amino acid metabolic process] which results in increased abundance of the compound, in Liver (PMID 38685157)
- [Doxorubicin affects amino acid metabolic process] which results in increased abundance of the compound, in Heart (PMID 36100043)
- Metformin inhibits the reaction [[[sodium arsenate results in increased abundance of Arsenic] which affects amino acid metabolic process] which results in decreased abundance of the compound], in Plasma (PMID 37759824)
- Resveratrol inhibits the reaction [[[sodium arsenate results in increased abundance of Arsenic] which affects amino acid metabolic process] which results in decreased abundance of the compound], in Plasma (PMID 37759824)
- [[sodium arsenate results in increased abundance of Arsenic] which affects amino acid metabolic process] which results in decreased abundance of the compound, in Plasma (PMID 37759824)
- [sodium p-perfluorous nonenoxybenzene sulfonate affects amino acid metabolic process] which results in increased abundance of the compound, in Serum (PMID 35377151)
- [Tetrachlorodibenzodioxin affects amino acid metabolic process] which results in increased abundance of the compound, in Liver (PMID 38013089)
- [Tetrachlorodibenzodioxin affects amino acid metabolic process] which results in increased abundance of the compound, in Serum (PMID 38013089)
- [[Vehicle Emissions results in increased abundance of Particulate Matter] which affects amino acid metabolic process] which results in decreased abundance of the compound, in Myocytes, Cardiac, Cell Line (PMID 36246901)
- [the compound deficiency co-treated with Choline deficiency co-treated with Dietary Fats] results in increased apoptotic process, in Liver (PMID 31678261)
- Smoke affects the reaction [[the compound deficiency co-treated with Choline deficiency co-treated with Dietary Fats] results in increased apoptotic process], in Liver (PMID 31678261)
- the compound results in increased cellular response to arsenite(3-), in Brain (PMID 21560223)
- the compound results in increased cellular response to arsenite(3-), in Blood (PMID 21560223)
- the compound results in increased cellular response to arsenite(3-), in Liver (PMID 21560223)
- [the compound results in increased cellular response to arsenite(3-)] which results in increased methylation of Arsenites, in Brain (PMID 21560223)
- [the compound results in increased cellular response to arsenite(3-)] which results in increased methylation of Arsenites, in Blood (PMID 21560223)
- [the compound results in increased cellular response to arsenite(3-)] which results in increased methylation of Arsenites, in Liver (PMID 21560223)
- [[the compound results in increased cellular response to arsenite(3-)] which results in increased methylation of Arsenites] which results in decreased abundance of Arsenic, in Liver (PMID 21560223)
- [[the compound results in increased cellular response to arsenite(3-)] which results in increased methylation of Arsenites] which results in decreased abundance of Arsenic, in Blood (PMID 21560223)
- [[the compound results in increased cellular response to arsenite(3-)] which results in increased methylation of Arsenites] which results in decreased abundance of Arsenicals, in Blood (PMID 21560223)
- [[the compound results in increased cellular response to arsenite(3-)] which results in increased methylation of Arsenites] which results in decreased abundance of Arsenicals, in Brain (PMID 21560223)
- [[the compound results in increased cellular response to arsenite(3-)] which results in increased methylation of Arsenites] which results in decreased abundance of Cacodylic Acid, in Brain (PMID 21560223)
- [[the compound results in increased cellular response to arsenite(3-)] which results in increased methylation of Arsenites] which results in decreased abundance of monomethylarsonic acid, in Blood (PMID 21560223)
- [[the compound results in increased cellular response to arsenite(3-)] which results in increased methylation of Arsenites] which results in increased abundance of Cacodylic Acid, in Liver (PMID 21560223)
- alisol A 24-acetate inhibits the reaction [[Choline deficiency co-treated with the compound deficiency] results in increased cholesterol biosynthetic process], in Serum (PMID 29883724)
- alisol A 24-acetate inhibits the reaction [[the compound deficiency co-treated with Choline deficiency] results in increased cholesterol biosynthetic process], in Serum (PMID 27773935)
- Chenodeoxycholic Acid affects the reaction [alisol A 24-acetate inhibits the reaction [[Choline deficiency co-treated with the compound deficiency] results in increased cholesterol biosynthetic process]], in Liver (PMID 29883724)
- [Choline deficiency co-treated with the compound deficiency] results in increased cholesterol biosynthetic process, in Serum (PMID 29883724)
- [Choline deficiency co-treated with the compound deficiency] results in increased cholesterol biosynthetic process, in Liver (PMID 29883724)
- [the compound deficiency co-treated with Choline deficiency co-treated with Dietary Fats] affects cholesterol biosynthetic process, in Liver (PMID 31678261)
- [[the compound deficiency co-treated with Choline deficiency co-treated with Dietary Fats] affects cholesterol biosynthetic process] which results in increased abundance of Cholesterol, in Liver (PMID 31678261)
- [the compound deficiency co-treated with Choline deficiency] results in increased cholesterol biosynthetic process, in Serum (PMID 27773935)
- Smoke promotes the reaction [[[the compound deficiency co-treated with Choline deficiency co-treated with Dietary Fats] affects cholesterol biosynthetic process] which results in increased abundance of Cholesterol], in Liver (PMID 31678261)
- 5-(3-methoxy-5-(4-methoxystyryl)phenoxy)-2,2-dimethylpentanoic acid analog inhibits the reaction [[the compound deficiency co-treated with Choline deficiency] results in decreased cholesterol homeostasis], in Liver (PMID 30745416)
- 5-(3-methoxy-5-(4-methoxystyryl)phenoxy)-2,2-dimethylpentanoic acid analog inhibits the reaction [[the compound deficiency co-treated with Choline deficiency] results in decreased cholesterol homeostasis], in Serum (PMID 30745416)
- 5-(3-methoxy-5-(4-methoxystyryl)phenoxy)-2,2-dimethylpentanoic acid analog inhibits the reaction [[[the compound deficiency co-treated with Choline deficiency] results in decreased cholesterol homeostasis] which results in decreased abundance of Cholesterol, HDL], in Serum (PMID 30745416)
- 5-(3-methoxy-5-(4-methoxystyryl)phenoxy)-2,2-dimethylpentanoic acid analog inhibits the reaction [[[the compound deficiency co-treated with Choline deficiency] results in decreased cholesterol homeostasis] which results in increased abundance of Cholesterol], in Liver (PMID 30745416)
- [the compound deficiency co-treated with Choline deficiency] results in decreased cholesterol homeostasis, in Liver (PMID 28133511, 30745416)
- [the compound deficiency co-treated with Choline deficiency] results in decreased cholesterol homeostasis, in Serum (PMID 28133511, 30745416)
- [[the compound deficiency co-treated with Choline deficiency] results in decreased cholesterol homeostasis] which results in decreased abundance of Cholesterol, HDL, in Serum (PMID 30745416)
- [[the compound deficiency co-treated with Choline deficiency] results in decreased cholesterol homeostasis] which results in increased abundance of Cholesterol, in Liver (PMID 28133511, 30745416)
- [[the compound deficiency co-treated with Choline deficiency] results in decreased cholesterol homeostasis] which results in increased abundance of Cholesterol, in Serum (PMID 28133511)
- obeticholic acid inhibits the reaction [[the compound deficiency co-treated with Choline deficiency] results in decreased cholesterol homeostasis], in Liver (PMID 30745416)
- obeticholic acid inhibits the reaction [[[the compound deficiency co-treated with Choline deficiency] results in decreased cholesterol homeostasis] which results in increased abundance of Cholesterol], in Liver (PMID 30745416)
- Atorvastatin inhibits the reaction [[[the compound deficiency co-treated with Choline deficiency] affects cholesterol metabolic process] which results in decreased abundance of Cholesterol, LDL], in Serum (PMID 37023836)
- Emodin inhibits the reaction [[[the compound deficiency co-treated with Choline deficiency] affects cholesterol metabolic process] which results in decreased abundance of Cholesterol, LDL], in Serum (PMID 37023836)
- [the compound deficiency co-treated with Choline deficiency] affects cholesterol metabolic process, in Serum (PMID 37023836)
- [[the compound deficiency co-treated with Choline deficiency] affects cholesterol metabolic process] which results in decreased abundance of Cholesterol, in Serum (PMID 37023836)
- [[the compound deficiency co-treated with Choline deficiency] affects cholesterol metabolic process] which results in decreased abundance of Cholesterol, HDL, in Serum (PMID 37023836)
- [[the compound deficiency co-treated with Choline deficiency] affects cholesterol metabolic process] which results in decreased abundance of Cholesterol, LDL, in Serum (PMID 37023836)
- rhein inhibits the reaction [[[the compound deficiency co-treated with Choline deficiency] affects cholesterol metabolic process] which results in decreased abundance of Cholesterol, LDL], in Serum (PMID 37023836)
- Atorvastatin inhibits the reaction [[the compound deficiency co-treated with Choline deficiency] results in increased collagen fibril organization], in Liver (PMID 37023836)
- CYBB protein affects the reaction [[the compound deficiency co-treated with Choline deficiency] results in increased collagen fibril organization], in Liver (PMID 39500482)
- Emodin inhibits the reaction [[the compound deficiency co-treated with Choline deficiency] results in increased collagen fibril organization], in Liver (PMID 37023836)
- fuzheng huayu inhibits the reaction [[the compound deficiency co-treated with Choline deficiency] results in increased collagen fibril organization], in Liver (PMID 38042390)
- [the compound deficiency co-treated with Choline deficiency] results in increased collagen fibril organization, in Liver (PMID 37023836, 38042390, 39500482)
- NLRP3 protein affects the reaction [[the compound deficiency co-treated with Choline deficiency] results in increased collagen fibril organization], in Liver (PMID 39500482)

Compound: Methionine (MeSH D008715)
